Curated chemical-gene interactions, Comparative Toxicogenomics Database
Organism: Felis catus

Interactions in context:
- cariporide inhibits the reaction [EDN1 protein results in increased uptake of the compound] (PMID 15681704)
- EDN1 protein results in increased uptake of the compound (PMID 15681704)
- cariporide inhibits the reaction [EDN2 protein results in increased uptake of the compound] (PMID 15681704)
- EDN2 protein results in increased uptake of the compound (PMID 15681704)
- cariporide inhibits the reaction [EDN3 protein results in increased uptake of the compound] (PMID 15681704)
- EDN3 protein results in increased uptake of the compound (PMID 15681704)

Compound: Sodium (MeSH D012964)
